# CNAG_00130 regulon (part 2 of 2)

Organism: Cryptococcus neoformans H99
Source: YEASTRACT+
Targets: 2918 genes: 0 with DNA binding evidence, 2918 with expression evidence, 0 with both
Sign: positive means that the factor raises the gene's expression

CNAG_00783, CNAG_00797, CNAG_00800, CNAG_00801, CNAG_00802, CNAG_00815, CNAG_00816, CNAG_00836, CNAG_00851, CNAG_07391, CNAG_07393, CNAG_06801, CNAG_06794, CNAG_06791, CNAG_06762, CNAG_06759, CNAG_06757, CNAG_06751, CNAG_06750, CNAG_06739, CNAG_06722, CNAG_03596, CNAG_03597, CNAG_03598, CNAG_03599,
CNAG_07964, CNAG_03604, CNAG_03607, CNAG_03608, CNAG_03609, CNAG_03629, CNAG_03630, CNAG_03631, CNAG_03632, CNAG_07472, CNAG_03643, CNAG_03651, CNAG_03663, CNAG_03667, CNAG_03668, CNAG_03670, CNAG_03673, CNAG_03674, CNAG_03677, CNAG_03680, CNAG_03688, CNAG_03705, CNAG_03706, CNAG_03710, CNAG_03722,
CNAG_03723, CNAG_03725, CNAG_03726, CNAG_03727, CNAG_03733, CNAG_03738, CNAG_03743, CNAG_07477, CNAG_03754, CNAG_03775, CNAG_03786, CNAG_03790, CNAG_03791, CNAG_03792, CNAG_03793, CNAG_03796, CNAG_03809, CNAG_03813, CNAG_03815, CNAG_03816, CNAG_03819, CNAG_03821, CNAG_03822, CNAG_03823, CNAG_03824,
CNAG_03828, CNAG_03832, CNAG_03837, CNAG_03838, CNAG_03839, CNAG_03840, CNAG_03841, CNAG_03848, CNAG_03854, CNAG_03858, CNAG_03859, CNAG_03869, CNAG_03882, CNAG_03885, CNAG_03900, CNAG_03909, CNAG_03913, CNAG_03915, CNAG_03916, CNAG_03919, CNAG_03922, CNAG_03928, CNAG_03933, CNAG_03937, CNAG_07485,
CNAG_03950, CNAG_03958, CNAG_03967, CNAG_03974, CNAG_03976, CNAG_03997, CNAG_03999, CNAG_04002, CNAG_04016, CNAG_04017, CNAG_04033, CNAG_04039, CNAG_04056, CNAG_04059, CNAG_04065, CNAG_04067, CNAG_04069, CNAG_04083, CNAG_04090, CNAG_07499, CNAG_03071, CNAG_03069, CNAG_03068, CNAG_03050, CNAG_03049,
CNAG_03041, CNAG_03039, CNAG_03028, CNAG_03026, CNAG_03025, CNAG_03020, CNAG_03016, CNAG_02996, CNAG_02989, CNAG_02985, CNAG_02979, CNAG_02978, CNAG_02973, CNAG_02959, CNAG_02950, CNAG_02942, CNAG_02934, CNAG_02929, CNAG_02918, CNAG_02915, CNAG_02906, CNAG_02905, CNAG_02904, CNAG_02903, CNAG_02898,
CNAG_02893, CNAG_02891, CNAG_02876, CNAG_02873, CNAG_02867, CNAG_02866, CNAG_02865, CNAG_02864, CNAG_02857, CNAG_02852, CNAG_02851, CNAG_02846, CNAG_02839, CNAG_07517, CNAG_07519, CNAG_02834, CNAG_02830, CNAG_02828, CNAG_02827, CNAG_02826, CNAG_02817, CNAG_02815, CNAG_02813, CNAG_02801, CNAG_02796,
CNAG_02775, CNAG_02770, CNAG_02768, CNAG_02761, CNAG_02730, CNAG_02723, CNAG_02719, CNAG_02718, CNAG_02717, CNAG_02716, CNAG_02708, CNAG_02707, CNAG_02699, CNAG_02698, CNAG_02692, CNAG_02690, CNAG_02689, CNAG_02686, CNAG_02685, CNAG_02678, CNAG_02676, CNAG_02674, CNAG_02671, CNAG_02656, CNAG_02654,
CNAG_07547, CNAG_07551, CNAG_07559, CNAG_07560, CNAG_07565, CNAG_07570, CNAG_02590, CNAG_02585, CNAG_02584, CNAG_02575, CNAG_02568, CNAG_02561, CNAG_06880, CNAG_06892, CNAG_06893, CNAG_06899, CNAG_06905, CNAG_04946, CNAG_04970, CNAG_07800, CNAG_04974, CNAG_04981, CNAG_04986, CNAG_04988, CNAG_07802,
CNAG_05002, CNAG_05003, CNAG_05005, CNAG_05008, CNAG_05022, CNAG_05026, CNAG_05027, CNAG_05030, CNAG_05031, CNAG_05035, CNAG_05040, CNAG_05041, CNAG_05042, CNAG_07805, CNAG_05049, CNAG_05050, CNAG_07807, CNAG_05058, CNAG_05059, CNAG_05061, CNAG_05066, CNAG_05068, CNAG_07808, CNAG_05077, CNAG_05081,
CNAG_05082, CNAG_05095, CNAG_05096, CNAG_05097, CNAG_05098, CNAG_05122, CNAG_05129, CNAG_05130, CNAG_05155, CNAG_05162, CNAG_05171, CNAG_05172, CNAG_05173, CNAG_05180, CNAG_05194, CNAG_05195, CNAG_05198, CNAG_05215, CNAG_05225, CNAG_07975, CNAG_05245, CNAG_05246, CNAG_05253, CNAG_05256, CNAG_05258,
CNAG_05281, CNAG_05283, CNAG_05285, CNAG_07826, CNAG_05300, CNAG_05306, CNAG_05313, CNAG_05321, CNAG_05331, CNAG_06871, CNAG_06868, CNAG_07399, CNAG_06846, CNAG_06843, CNAG_06836, CNAG_06831, CNAG_06826, CNAG_06825, CNAG_06817, CNAG_06816, CNAG_06806, CNAG_06805, CNAG_07407, CNAG_07005, CNAG_01455,
CNAG_01446, CNAG_01442, CNAG_01426, CNAG_01420, CNAG_01418, CNAG_01417, CNAG_01416, CNAG_01396, CNAG_01388, CNAG_07421, CNAG_01365, CNAG_01361, CNAG_01360, CNAG_01359, CNAG_01355, CNAG_01354, CNAG_01349, CNAG_01348, CNAG_01344, CNAG_01338, CNAG_01331, CNAG_01321, CNAG_01302, CNAG_01301, CNAG_01295,
CNAG_01272, CNAG_01266, CNAG_01264, CNAG_01251, CNAG_01239, CNAG_01235, CNAG_01215, CNAG_01214, CNAG_01212, CNAG_01198, CNAG_07436, CNAG_01165, CNAG_01147, CNAG_07440, CNAG_01129, CNAG_01128, CNAG_01127, CNAG_01120, CNAG_01118, CNAG_01115, CNAG_01112, CNAG_01109, CNAG_01102, CNAG_01094, CNAG_01083,
CNAG_01079, CNAG_01078, CNAG_01074, CNAG_07442, CNAG_07444, CNAG_01055, CNAG_01052, CNAG_01047, CNAG_01044, CNAG_01031, CNAG_01019, CNAG_01005, CNAG_01002, CNAG_00995, CNAG_00987, CNAG_00978, CNAG_00977, CNAG_07445, CNAG_07446, CNAG_00961, CNAG_00960, CNAG_00940, CNAG_00938, CNAG_00937, CNAG_00936,
CNAG_00933, CNAG_00932, CNAG_00921, CNAG_00920, CNAG_00919, CNAG_00916, CNAG_07450, CNAG_00907, CNAG_00894, CNAG_00888, CNAG_00876, CNAG_00875, CNAG_02558, CNAG_02547, CNAG_02529, CNAG_02526, CNAG_02519, CNAG_02516, CNAG_02515, CNAG_02503, CNAG_02501, CNAG_02500, CNAG_02496, CNAG_02495, CNAG_02486,
CNAG_02447, CNAG_02444, CNAG_02443, CNAG_02440, CNAG_02439, CNAG_02438, CNAG_02423, CNAG_02409, CNAG_02386, CNAG_02377, CNAG_02367, CNAG_02360, CNAG_02359, CNAG_02347, CNAG_02344, CNAG_02336, CNAG_02335, CNAG_02326, CNAG_02325, CNAG_02321, CNAG_02313, CNAG_02298, CNAG_02282, CNAG_02270, CNAG_02266,
CNAG_02264, CNAG_02263, CNAG_07643, CNAG_02240, CNAG_02238, CNAG_02237, CNAG_02230, CNAG_07645, CNAG_02226, CNAG_02225, CNAG_02224, CNAG_02222, CNAG_02219, CNAG_02216, CNAG_02213, CNAG_02207, CNAG_02191, CNAG_02175, CNAG_02174, CNAG_02170, CNAG_02162, CNAG_02151, CNAG_02140, CNAG_02131, CNAG_02122,
CNAG_02121, CNAG_02119, CNAG_02116, CNAG_02107, CNAG_02102, CNAG_02101, CNAG_02094, CNAG_02087, CNAG_02082, CNAG_02079, CNAG_02074, CNAG_02055, CNAG_02047, CNAG_02029, CNAG_02028, CNAG_02023, CNAG_06523, CNAG_06533, CNAG_06551, CNAG_06552, CNAG_06553, CNAG_06556, CNAG_06565, CNAG_07659, CNAG_07660,
CNAG_06573, CNAG_06576, CNAG_06577, CNAG_06585, CNAG_06587, CNAG_06592, CNAG_06594, CNAG_06600, CNAG_06601, CNAG_06602, CNAG_07662, CNAG_06606, CNAG_06612, CNAG_06616, CNAG_06621, CNAG_06622, CNAG_06627, CNAG_06640, CNAG_06659, CNAG_06669, CNAG_06670, CNAG_06672, CNAG_06680, CNAG_06694, CNAG_06696,
CNAG_05671, CNAG_05676, CNAG_07668, CNAG_05682, CNAG_05686, CNAG_05694, CNAG_05696, CNAG_05708, CNAG_05713, CNAG_05714, CNAG_05715, CNAG_05718, CNAG_05720, CNAG_05722, CNAG_05723, CNAG_05724, CNAG_05725, CNAG_05732, CNAG_05742, CNAG_05747, CNAG_05759, CNAG_05765, CNAG_05767, CNAG_05770, CNAG_05773,
CNAG_05774, CNAG_07674, CNAG_05806, CNAG_05807, CNAG_05842, CNAG_05845, CNAG_07676, CNAG_05862, CNAG_05870, CNAG_05871, CNAG_05889, CNAG_05894, CNAG_05921, CNAG_05930, CNAG_05931, CNAG_05932, CNAG_05937, CNAG_05938, CNAG_05939, CNAG_07685, CNAG_07695, CNAG_07701, CNAG_07703, CNAG_05971, CNAG_03084,
CNAG_03104, CNAG_03113, CNAG_03114, CNAG_03121, CNAG_03133, CNAG_03136, CNAG_03137, CNAG_03138, CNAG_03141, CNAG_03142, CNAG_03151, CNAG_03153, CNAG_03162, CNAG_03168, CNAG_03170, CNAG_03172, CNAG_03176, CNAG_03182, CNAG_03185, CNAG_03187, CNAG_03188, CNAG_07717, CNAG_03217, CNAG_03230, CNAG_03231,
CNAG_03233, CNAG_03276, CNAG_03288, CNAG_03292, CNAG_03305, CNAG_03306, CNAG_03309, CNAG_03317, CNAG_03318, CNAG_03337, CNAG_03365, CNAG_03370, CNAG_03372, CNAG_03386, CNAG_03387, CNAG_03388, CNAG_03395, CNAG_03400, CNAG_07729, CNAG_03408, CNAG_03412, CNAG_03413, CNAG_03414, CNAG_03415, CNAG_03420,
CNAG_07731, CNAG_03432, CNAG_03436, CNAG_03437, CNAG_03446, CNAG_03449, CNAG_03452, CNAG_03455, CNAG_07738, CNAG_03473, CNAG_03486, CNAG_03487, CNAG_03489, CNAG_03492, CNAG_03493, CNAG_03502, CNAG_03504, CNAG_03509, CNAG_03517, CNAG_03518, CNAG_03519, CNAG_03520, CNAG_03531, CNAG_03543, CNAG_03544,
CNAG_03562, CNAG_03589, CNAG_03590, CNAG_03592, CNAG_06967, CNAG_04100, CNAG_04106, CNAG_04107, CNAG_04110, CNAG_04113, CNAG_04124, CNAG_04138, CNAG_04155, CNAG_04186, CNAG_04193, CNAG_04195, CNAG_04196, CNAG_04201, CNAG_04206, CNAG_04215, CNAG_04219, CNAG_04225, CNAG_04226, CNAG_04239, CNAG_04240,
CNAG_04241, CNAG_07763, CNAG_04267, CNAG_04269, CNAG_04270, CNAG_04273, CNAG_04275, CNAG_04277, CNAG_04281, CNAG_04288, CNAG_04290, CNAG_04294, CNAG_04295, CNAG_04307, CNAG_04314, CNAG_04316, CNAG_04322, CNAG_04325, CNAG_04328, CNAG_04331, CNAG_04332, CNAG_04336, CNAG_04344, CNAG_04347, CNAG_04349,
CNAG_04350, CNAG_04351, CNAG_04359, CNAG_04386, CNAG_07765, CNAG_07766, CNAG_04392, CNAG_04396, CNAG_04397, CNAG_04401, CNAG_04402, CNAG_04410, CNAG_04416, CNAG_07767, CNAG_07768, CNAG_04417, CNAG_04432, CNAG_04437, CNAG_04462, CNAG_04469, CNAG_04485, CNAG_07775, CNAG_04495, CNAG_04502, CNAG_04523,
CNAG_04524, CNAG_07000, CNAG_07788, CNAG_04922, CNAG_04921, CNAG_04920, CNAG_04914, CNAG_04913, CNAG_04904, CNAG_04903, CNAG_04901, CNAG_04889, CNAG_04887, CNAG_04886, CNAG_07844, CNAG_04857, CNAG_04853, CNAG_04846, CNAG_04820, CNAG_04810, CNAG_04804, CNAG_04798, CNAG_04793, CNAG_04789, CNAG_04782,
CNAG_04773, CNAG_04771, CNAG_04765, CNAG_04747, CNAG_04744, CNAG_04742, CNAG_04741, CNAG_04738, CNAG_04734, CNAG_04733, CNAG_04724, CNAG_07998, CNAG_04720, CNAG_04710, CNAG_07855, CNAG_04705, CNAG_04697, CNAG_04691, CNAG_04690, CNAG_04686, CNAG_07856, CNAG_04679, CNAG_04669, CNAG_04668, CNAG_04667,
CNAG_04634, CNAG_04625, CNAG_04611, CNAG_04607, CNAG_04606, CNAG_04599, CNAG_04589, CNAG_04585, CNAG_04582, CNAG_04581, CNAG_07862, CNAG_07866, CNAG_04564, CNAG_07867, CNAG_04557, CNAG_04556, CNAG_01470, CNAG_01472, CNAG_01475, CNAG_01477, CNAG_01478, CNAG_01479, CNAG_01483, CNAG_01487, CNAG_01493,
CNAG_01494, CNAG_01501, CNAG_01504, CNAG_01518, CNAG_01523, CNAG_01525, CNAG_01526, CNAG_01527, CNAG_01530, CNAG_01534, CNAG_01537, CNAG_01542, CNAG_01553, CNAG_01556, CNAG_01567, CNAG_01576, CNAG_01584, CNAG_01585, CNAG_01586, CNAG_01588, CNAG_01601, CNAG_01602, CNAG_01603, CNAG_07592, CNAG_01615,
CNAG_07593, CNAG_01621, CNAG_01622, CNAG_01648, CNAG_01649, CNAG_01653, CNAG_01669, CNAG_01670, CNAG_07597, CNAG_01711, CNAG_01728, CNAG_01732, CNAG_01733, CNAG_01734, CNAG_01736, CNAG_01739, CNAG_01743, CNAG_01746, CNAG_01753, CNAG_01761, CNAG_08008, CNAG_01763, CNAG_01768, CNAG_01769, CNAG_01770,
CNAG_01787, CNAG_01794, CNAG_01795, CNAG_01796, CNAG_01811, CNAG_01815, CNAG_01822, CNAG_07607, CNAG_01834, CNAG_01839, CNAG_01846, CNAG_01847, CNAG_01848, CNAG_01874, CNAG_01879, CNAG_01889, CNAG_01897, CNAG_01899, CNAG_01900, CNAG_01902, CNAG_01905, CNAG_01908, CNAG_01923, CNAG_01927, CNAG_01944,
CNAG_01946, CNAG_01952, CNAG_01958, CNAG_01964, CNAG_01973, CNAG_01984, CNAG_02006, CNAG_02017, CNAG_06955, CNAG_08014, CNAG_06009, CNAG_06010, CNAG_06021, CNAG_06027, CNAG_06028, CNAG_06036, CNAG_06050, CNAG_06052, CNAG_06065, CNAG_06074, CNAG_06097, CNAG_06098, CNAG_06105, CNAG_06109, CNAG_06114,
CNAG_06119, CNAG_06120, CNAG_06121, CNAG_06145, CNAG_08018, CNAG_06153, CNAG_06164, CNAG_06169, CNAG_06170, CNAG_06172, CNAG_07908, CNAG_06185, CNAG_06190, CNAG_06193, CNAG_06195, CNAG_06220, CNAG_06226, CNAG_06229, CNAG_06238, CNAG_06244, CNAG_06246, CNAG_06249, CNAG_07011, CNAG_06259, CNAG_06265,
CNAG_06291, CNAG_06301, CNAG_06311, CNAG_06313, CNAG_06324, CNAG_06336, CNAG_06347, CNAG_06365, CNAG_06370, CNAG_06371, CNAG_06372, CNAG_06375, CNAG_06382, CNAG_06400, CNAG_06401, CNAG_06413, CNAG_06415, CNAG_06416, CNAG_06417, CNAG_06427, CNAG_06428, CNAG_06445, CNAG_06453, CNAG_07942, CNAG_06465,
CNAG_06469, CNAG_06482, CNAG_06494, CNAG_06501, CNAG_06516, CNAG_05337, CNAG_05340, CNAG_05342, CNAG_05344, CNAG_05355, CNAG_05356, CNAG_05357, CNAG_05363, CNAG_05369, CNAG_05384, CNAG_05389, CNAG_05395, CNAG_05398, CNAG_05411, CNAG_05423, CNAG_05432, CNAG_05436, CNAG_05442, CNAG_05455, CNAG_05461,
CNAG_05462, CNAG_08025, CNAG_05466, CNAG_05469, CNAG_05478, CNAG_07882, CNAG_05487, CNAG_05498, CNAG_05503, CNAG_05511, CNAG_05533, CNAG_05534, CNAG_05540, CNAG_05547, CNAG_05548, CNAG_05563, CNAG_05567, CNAG_05572, CNAG_05575, CNAG_05577, CNAG_05578, CNAG_05579, CNAG_07887, CNAG_05590, CNAG_05595,
CNAG_05607, CNAG_07888, CNAG_05630, CNAG_05631, CNAG_05634, CNAG_05650, CNAG_05651, CNAG_05653

RNA-seq analysis - WT vs TF Deletion (indirect evidence; PMID 33727360). Strain H99. Condition: Cultures grown overnight in liquid YPD at 30°C, diluted to OD600 0.03, and 200 µL plated onto YPD plates grown overnight at 30°C under normoxia. Plates transferred to hypoxia chamber (0.1% O2, 5% CO2, 37°C), grown for 3h. Genes positively regulated (998):
CNAG_00005, CNAG_00006, CNAG_00007, CNAG_00018, CNAG_00029, CNAG_00034, CNAG_00036, CNAG_00047, CNAG_00076, CNAG_00079, CNAG_00094, CNAG_00101, CNAG_00106, CNAG_00107, CNAG_00115, CNAG_00116, CNAG_00126, CNAG_00132, CNAG_00141, CNAG_00162, CNAG_00192, CNAG_07342, CNAG_00231, CNAG_07344, CNAG_00247,
CNAG_00248, CNAG_00249, CNAG_00269, CNAG_00277, CNAG_00284, CNAG_07347, CNAG_07348, CNAG_07349, CNAG_00302, CNAG_00306, CNAG_00319, CNAG_00332, CNAG_00334, CNAG_00336, CNAG_00337, CNAG_00342, CNAG_00349, CNAG_07356, CNAG_00371, CNAG_00372, CNAG_00373, CNAG_00399, CNAG_00407, CNAG_00412, CNAG_00413,
CNAG_00414, CNAG_00417, CNAG_00420, CNAG_00421, CNAG_00422, CNAG_00427, CNAG_00441, CNAG_00442, CNAG_00443, CNAG_00453, CNAG_00454, CNAG_00456, CNAG_00468, CNAG_00474, CNAG_00475, CNAG_07362, CNAG_07363, CNAG_00485, CNAG_00486, CNAG_00487, CNAG_00488, CNAG_00491, CNAG_00493, CNAG_00497, CNAG_00512,
CNAG_00515, CNAG_00516, CNAG_07365, CNAG_00519, CNAG_00522, CNAG_07954, CNAG_00531, CNAG_00537, CNAG_00546, CNAG_00555, CNAG_00564, CNAG_00587, CNAG_00588, CNAG_00590, CNAG_00598, CNAG_00609, CNAG_00637, CNAG_00640, CNAG_00642, CNAG_07959, CNAG_00647, CNAG_00652, CNAG_00655, CNAG_00656, CNAG_00683,
CNAG_00691, CNAG_00696, CNAG_00701, CNAG_00703, CNAG_00716, CNAG_00719, CNAG_07382, CNAG_00727, CNAG_00730, CNAG_00746, CNAG_00751, CNAG_00765, CNAG_00785, CNAG_00806, CNAG_00807, CNAG_00813, CNAG_00814, CNAG_00822, CNAG_00826, CNAG_00827, CNAG_00828, CNAG_00831, CNAG_00835, CNAG_00837, CNAG_00839,
CNAG_00845, CNAG_00846, CNAG_07389, CNAG_06800, CNAG_06799, CNAG_06798, CNAG_06777, CNAG_06776, CNAG_06775, CNAG_07962, CNAG_06765, CNAG_06764, CNAG_06760, CNAG_06752, CNAG_06729, CNAG_06723, CNAG_06718, CNAG_03595, CNAG_03602, CNAG_03605, CNAG_03612, CNAG_03617, CNAG_03621, CNAG_03622, CNAG_03624,
CNAG_03641, CNAG_03642, CNAG_03647, CNAG_03675, CNAG_03693, CNAG_03701, CNAG_03712, CNAG_03713, CNAG_03716, CNAG_03731, CNAG_03735, CNAG_03745, CNAG_03747, CNAG_03769, CNAG_03779, CNAG_03780, CNAG_03782, CNAG_03783, CNAG_03787, CNAG_03829, CNAG_03834, CNAG_03856, CNAG_03857, CNAG_03861, CNAG_03865,
CNAG_03874, CNAG_03890, CNAG_03891, CNAG_03902, CNAG_03939, CNAG_03940, CNAG_07486, CNAG_03948, CNAG_03964, CNAG_03986, CNAG_03990, CNAG_04000, CNAG_04013, CNAG_07489, CNAG_04025, CNAG_04026, CNAG_04027, CNAG_04028, CNAG_04029, CNAG_04034, CNAG_04041, CNAG_04042, CNAG_04045, CNAG_04048, CNAG_07492,
CNAG_04068, CNAG_04072, CNAG_04076, CNAG_04079, CNAG_04080, CNAG_04082, CNAG_04085, CNAG_04086, CNAG_04093, CNAG_04094, CNAG_06963, CNAG_06962, CNAG_03083, CNAG_03081, CNAG_03079, CNAG_03078, CNAG_03076, CNAG_07502, CNAG_03064, CNAG_03060, CNAG_03053, CNAG_03046, CNAG_03045, CNAG_03038, CNAG_03033,
CNAG_03015, CNAG_03012, CNAG_03010, CNAG_03008, CNAG_03007, CNAG_03003, CNAG_03000, CNAG_02990, CNAG_02986, CNAG_02983, CNAG_02967, CNAG_02952, CNAG_07512, CNAG_02938, CNAG_02928, CNAG_02925, CNAG_02923, CNAG_02917, CNAG_02916, CNAG_02912, CNAG_02868, CNAG_02848, CNAG_02842, CNAG_02811, CNAG_02799,
CNAG_02797, CNAG_02792, CNAG_02791, CNAG_02789, CNAG_02787, CNAG_02786, CNAG_02785, CNAG_02754, CNAG_02751, CNAG_02720, CNAG_02706, CNAG_02701, CNAG_02691, CNAG_02684, CNAG_02682, CNAG_02680, CNAG_02673, CNAG_07530, CNAG_07533, CNAG_07534, CNAG_07535, CNAG_07541, CNAG_07553, CNAG_07108, CNAG_07558,
CNAG_07563, CNAG_07567, CNAG_07572, CNAG_02609, CNAG_02603, CNAG_02591, CNAG_02587, CNAG_02583, CNAG_02577, CNAG_02572, CNAG_02562, CNAG_07971, CNAG_06890, CNAG_06891, CNAG_06897, CNAG_06906, CNAG_06912, CNAG_06914, CNAG_06917, CNAG_06919, CNAG_06923, CNAG_06924, CNAG_06934, CNAG_06935, CNAG_04934,
CNAG_04937, CNAG_04948, CNAG_04953, CNAG_04969, CNAG_04985, CNAG_04997, CNAG_05013, CNAG_05028, CNAG_05053, CNAG_05101, CNAG_05102, CNAG_05106, CNAG_05109, CNAG_05113, CNAG_05115, CNAG_05118, CNAG_05121, CNAG_07813, CNAG_05131, CNAG_05132, CNAG_05134, CNAG_05144, CNAG_05150, CNAG_05151, CNAG_05179,
CNAG_05181, CNAG_05228, CNAG_05229, CNAG_05232, CNAG_05234, CNAG_05240, CNAG_07822, CNAG_05251, CNAG_05260, CNAG_05261, CNAG_05264, CNAG_05278, CNAG_05287, CNAG_05293, CNAG_05298, CNAG_05310, CNAG_05319, CNAG_07977, CNAG_05329, CNAG_06874, CNAG_06870, CNAG_06863, CNAG_07979, CNAG_06853, CNAG_07400,
CNAG_06839, CNAG_06835, CNAG_06829, CNAG_06821, CNAG_06820, CNAG_07405, CNAG_06812, CNAG_06980, CNAG_01430, CNAG_01404, CNAG_01395, CNAG_07093, CNAG_01387, CNAG_01385, CNAG_01384, CNAG_01370, CNAG_01368, CNAG_01367, CNAG_01364, CNAG_01341, CNAG_01340, CNAG_07980, CNAG_01323, CNAG_01292, CNAG_01291,
CNAG_01290, CNAG_07428, CNAG_01273, CNAG_06947, CNAG_06949, CNAG_01257, CNAG_07981, CNAG_01231, CNAG_07432, CNAG_01224, CNAG_01207, CNAG_07434, CNAG_01186, CNAG_01177, CNAG_07437, CNAG_01174, CNAG_01155, CNAG_01152, CNAG_01151, CNAG_01150, CNAG_01148, CNAG_01140, CNAG_01136, CNAG_01135, CNAG_01133,
CNAG_01130, CNAG_01092, CNAG_01087, CNAG_01072, CNAG_01062, CNAG_01061, CNAG_01032, CNAG_01029, CNAG_01015, CNAG_01014, CNAG_01013, CNAG_01012, CNAG_01007, CNAG_01003, CNAG_00996, CNAG_00986, CNAG_00979, CNAG_00930, CNAG_00929, CNAG_00904, CNAG_00903, CNAG_00902, CNAG_00901, CNAG_00897, CNAG_00895,
CNAG_00893, CNAG_00883, CNAG_02554, CNAG_02553, CNAG_02551, CNAG_02550, CNAG_02549, CNAG_02548, CNAG_02546, CNAG_02543, CNAG_02542, CNAG_02541, CNAG_02540, CNAG_02528, CNAG_02523, CNAG_02506, CNAG_02493, CNAG_02488, CNAG_02487, CNAG_07625, CNAG_02481, CNAG_02475, CNAG_02473, CNAG_02469, CNAG_02465,
CNAG_02464, CNAG_07627, CNAG_02460, CNAG_02459, CNAG_02458, CNAG_07630, CNAG_02430, CNAG_02424, CNAG_02413, CNAG_07631, CNAG_02378, CNAG_02366, CNAG_02365, CNAG_02364, CNAG_02363, CNAG_02362, CNAG_02354, CNAG_02338, CNAG_02331, CNAG_02330, CNAG_02327, CNAG_02319, CNAG_02300, CNAG_02294, CNAG_02288,
CNAG_02285, CNAG_02281, CNAG_07637, CNAG_02262, CNAG_02255, CNAG_02231, CNAG_02217, CNAG_02209, CNAG_02206, CNAG_02204, CNAG_02188, CNAG_02184, CNAG_02183, CNAG_02182, CNAG_02176, CNAG_02166, CNAG_02145, CNAG_02127, CNAG_02118, CNAG_02117, CNAG_02111, CNAG_02104, CNAG_02103, CNAG_02075, CNAG_02071,
CNAG_02070, CNAG_02069, CNAG_02068, CNAG_02067, CNAG_02062, CNAG_02053, CNAG_02044, CNAG_02043, CNAG_02041, CNAG_02040, CNAG_02039, CNAG_02037, CNAG_02025, CNAG_02020, CNAG_06525, CNAG_06529, CNAG_06530, CNAG_06545, CNAG_07657, CNAG_06554, CNAG_06563, CNAG_06570, CNAG_07124, CNAG_06574, CNAG_06578,
CNAG_06589, CNAG_06605, CNAG_06608, CNAG_07664, CNAG_06620, CNAG_06623, CNAG_06630, CNAG_06632, CNAG_06638, CNAG_06639, CNAG_06642, CNAG_06643, CNAG_06644, CNAG_06645, CNAG_06650, CNAG_06652, CNAG_06653, CNAG_06658, CNAG_06666, CNAG_06667, CNAG_06688, CNAG_06699, CNAG_05673, CNAG_05683, CNAG_05684,
CNAG_05698, CNAG_05731, CNAG_05735, CNAG_05738, CNAG_05739, CNAG_07672, CNAG_05764, CNAG_05783, CNAG_05784, CNAG_05785, CNAG_05799, CNAG_05814, CNAG_05817, CNAG_05835, CNAG_05836, CNAG_05839, CNAG_05840, CNAG_05843, CNAG_05854, CNAG_05855, CNAG_05873, CNAG_05874, CNAG_05884, CNAG_05888, CNAG_05904,
CNAG_05911, CNAG_05912, CNAG_05914, CNAG_05915, CNAG_05916, CNAG_05925, CNAG_05927, CNAG_05929, CNAG_05936, CNAG_07699, CNAG_07702, CNAG_05962, CNAG_05963, CNAG_05964, CNAG_05968, CNAG_05969, CNAG_03096, CNAG_03124, CNAG_03127, CNAG_03186, CNAG_03191, CNAG_03199, CNAG_03202, CNAG_03205, CNAG_03213,
CNAG_03215, CNAG_03222, CNAG_03223, CNAG_03226, CNAG_03227, CNAG_03228, CNAG_03229, CNAG_03235, CNAG_03238, CNAG_03243, CNAG_03263, CNAG_03266, CNAG_03268, CNAG_03273, CNAG_03285, CNAG_03295, CNAG_03298, CNAG_03314, CNAG_03319, CNAG_03322, CNAG_03323, CNAG_03328, CNAG_03333, CNAG_03342, CNAG_03346,
CNAG_03347, CNAG_07724, CNAG_03353, CNAG_03354, CNAG_03355, CNAG_03357, CNAG_03359, CNAG_03360, CNAG_03361, CNAG_03376, CNAG_03390, CNAG_03402, CNAG_03426, CNAG_03431, CNAG_03438, CNAG_07733, CNAG_03441, CNAG_03454, CNAG_03457, CNAG_03463, CNAG_03465, CNAG_03475, CNAG_03477, CNAG_03495, CNAG_03503,
CNAG_07739, CNAG_03522, CNAG_03523, CNAG_03524, CNAG_03525, CNAG_07745, CNAG_07746, CNAG_03545, CNAG_03548, CNAG_03550, CNAG_03551, CNAG_03560, CNAG_03564, CNAG_03566, CNAG_03572, CNAG_03575, CNAG_03577, CNAG_06977, CNAG_06942, CNAG_04101, CNAG_04104, CNAG_04105, CNAG_07755, CNAG_04108, CNAG_04114,
CNAG_07756, CNAG_04120, CNAG_04129, CNAG_04133, CNAG_07757, CNAG_04139, CNAG_04141, CNAG_04142, CNAG_04164, CNAG_04165, CNAG_04170, CNAG_07760, CNAG_04172, CNAG_04173, CNAG_04176, CNAG_04179, CNAG_04182, CNAG_04189, CNAG_04190, CNAG_04200, CNAG_04202, CNAG_04203, CNAG_04212, CNAG_04216, CNAG_04217,
CNAG_04264, CNAG_04287, CNAG_04291, CNAG_04292, CNAG_04298, CNAG_04348, CNAG_04356, CNAG_04374, CNAG_04375, CNAG_04393, CNAG_04395, CNAG_04414, CNAG_04415, CNAG_04441, CNAG_04445, CNAG_04459, CNAG_04467, CNAG_04468, CNAG_04498, CNAG_04504, CNAG_04507, CNAG_04518, CNAG_07778, CNAG_04535, CNAG_04536,
CNAG_04541, CNAG_07781, CNAG_04926, CNAG_04902, CNAG_04884, CNAG_04879, CNAG_04876, CNAG_04864, CNAG_04835, CNAG_04834, CNAG_04831, CNAG_04822, CNAG_07845, CNAG_04807, CNAG_04800, CNAG_04799, CNAG_04794, CNAG_07851, CNAG_04776, CNAG_04772, CNAG_04762, CNAG_04759, CNAG_04757, CNAG_04756, CNAG_04755,
CNAG_07852, CNAG_04753, CNAG_04740, CNAG_04737, CNAG_04730, CNAG_04726, CNAG_04718, CNAG_04694, CNAG_04687, CNAG_04683, CNAG_04682, CNAG_04676, CNAG_04675, CNAG_04662, CNAG_04659, CNAG_04658, CNAG_07857, CNAG_04635, CNAG_04630, CNAG_04623, CNAG_04622, CNAG_04621, CNAG_04617, CNAG_04614, CNAG_04610,
CNAG_04601, CNAG_04587, CNAG_04580, CNAG_04579, CNAG_04577, CNAG_01464, CNAG_01465, CNAG_01480, CNAG_01485, CNAG_01486, CNAG_01490, CNAG_01498, CNAG_01512, CNAG_01520, CNAG_01522, CNAG_01529, CNAG_01535, CNAG_01544, CNAG_01558, CNAG_01559, CNAG_01562, CNAG_01565, CNAG_01574, CNAG_01577, CNAG_01591,
CNAG_01593, CNAG_01597, CNAG_01598, CNAG_01611, CNAG_07594, CNAG_01627, CNAG_01628, CNAG_01630, CNAG_01641, CNAG_01654, CNAG_01656, CNAG_01657, CNAG_07595, CNAG_01664, CNAG_01673, CNAG_01681, CNAG_01691, CNAG_01696, CNAG_01697, CNAG_01709, CNAG_01713, CNAG_01714, CNAG_01721, CNAG_01727, CNAG_01735,
CNAG_01737, CNAG_01738, CNAG_01742, CNAG_07599, CNAG_07600, CNAG_01750, CNAG_01760, CNAG_01777, CNAG_01803, CNAG_01821, CNAG_01835, CNAG_01860, CNAG_01862, CNAG_01877, CNAG_01881, CNAG_01884, CNAG_01892, CNAG_01894, CNAG_01913, CNAG_01914, CNAG_01924, CNAG_01925, CNAG_01928, CNAG_01930, CNAG_01939,
CNAG_01943, CNAG_01947, CNAG_01951, CNAG_01954, CNAG_01955, CNAG_01962, CNAG_01970, CNAG_01976, CNAG_01981, CNAG_01982, CNAG_01983, CNAG_01988, CNAG_01990, CNAG_01991, CNAG_02000, CNAG_02001, CNAG_02002, CNAG_05992, CNAG_05993, CNAG_05994, CNAG_06000, CNAG_06024, CNAG_06026, CNAG_06032, CNAG_06034,
CNAG_06055, CNAG_06060, CNAG_06063, CNAG_06067, CNAG_06075, CNAG_06081, CNAG_06085, CNAG_06087, CNAG_06088, CNAG_06090, CNAG_06092, CNAG_06095, CNAG_06101, CNAG_06115, CNAG_08015, CNAG_06123, CNAG_06125, CNAG_06132, CNAG_06144, CNAG_06149, CNAG_06150, CNAG_06156, CNAG_06160, CNAG_08019, CNAG_06205,
CNAG_06206, CNAG_06207, CNAG_06208, CNAG_06213, CNAG_06222, CNAG_06227, CNAG_06231, CNAG_06236, CNAG_06239, CNAG_06241, CNAG_06242, CNAG_06985, CNAG_06260, CNAG_06272, CNAG_06273, CNAG_06274, CNAG_06276, CNAG_06290, CNAG_06296, CNAG_06297, CNAG_06298, CNAG_06300, CNAG_06302, CNAG_07931, CNAG_06309,
CNAG_07933, CNAG_06317, CNAG_06318, CNAG_06340, CNAG_06363, CNAG_06373, CNAG_06374, CNAG_06381, CNAG_06386, CNAG_06387, CNAG_06388, CNAG_06404, CNAG_06405, CNAG_06407, CNAG_06420, CNAG_06431, CNAG_06432, CNAG_07939, CNAG_06440, CNAG_06441, CNAG_06443, CNAG_06446, CNAG_06447, CNAG_06454, CNAG_06472,
CNAG_06493, CNAG_06498, CNAG_06500, CNAG_06511, CNAG_05343, CNAG_05349, CNAG_05350, CNAG_05351, CNAG_05358, CNAG_05360, CNAG_05376, CNAG_05379, CNAG_05387, CNAG_05397, CNAG_05408, CNAG_05438, CNAG_05449, CNAG_05450, CNAG_05451, CNAG_05453, CNAG_05457, CNAG_05472, CNAG_05485, CNAG_05502, CNAG_05507,
CNAG_05512, CNAG_05520, CNAG_05521, CNAG_05529, CNAG_05530, CNAG_05543, CNAG_05555, CNAG_05564, CNAG_05573, CNAG_05574, CNAG_05584, CNAG_05586, CNAG_05599, CNAG_05600, CNAG_05621, CNAG_05623, CNAG_05624, CNAG_05626, CNAG_05635, CNAG_05639, CNAG_05655, CNAG_05662, CNAG_05665

Systematic name: CNAG_00130
Product: CAMK/CAMK1/CAMK1-RCK protein kinase
